Left side:
- [DsrC protein]-disulfide: GENERIC:11722; reactive part L-cystine residue (CHEBI:50058)
- hydrogen sulfide [hydrosulfide]: CHEBI:29919; formula HS, charge -1; SMILES [SH-]
- 2 x A [hydrogen acceptor]: CHEBI:13193; formula R, charge 0; SMILES *
- 3 x H2O [water]: CHEBI:15377; formula H2O, charge 0; SMILES O
Right side:
- [DsrC protein]-dithiol: GENERIC:11723; reactive part L-cysteine residue (CHEBI:29950, position C1); reactive part L-cysteine residue (CHEBI:29950, position C2)
- sulfite: CHEBI:17359; formula O3S, charge -2; SMILES O=S([O-])[O-]
- H(+) [hydron]: CHEBI:15378; formula H, charge 1; SMILES [H+]
- 2 x AH2 [hydrogen donor]: CHEBI:17499; formula H2R, charge 0; SMILES [H]*[H]
Reaction SMILES (left to right): *N[C@@H](CSSC[C@H](N*)C(*)=O)C(*)=O.[H][S-].*.*.[H]O[H].[H]O[H].[H]O[H]>>*N[C@@H](CS)C(*)=O.*N[C@@H](CS)C(*)=O.O=S([O-])[O-].[H]*[H].[H]*[H].[H+]
Status: approved, chemically balanced.

Literature: PMID:20822098, PMID:7691984, PMID:18829451, PMID:24662917, PMID:9695921, PMID:4725615, PMID:7338517, PMID:8033912

These participants make up RHEA:47008: [DsrC protein]-disulfide + hydrogen sulfide + 2 A + 3 H2O = [DsrC protein]-dithiol + sulfite + 2 AH2 + H(+)
Cross-references: KEGG R00861
Comment: Multi-step reaction: RHEA:47012 and RHEA:47016.
Specific form of: [protein]-disulfide + hydrogen sulfide + 2 A + 3 H2O = [protein]-dithiol + sulfite + 2 AH2 + H(+) (RHEA:51676)
